Curated chemical-gene interactions, Comparative Toxicogenomics Database
Organism: Rattus norvegicus

Effects on cell and tissue processes:
- the compound inhibits the reaction [Chlorpromazine results in increased membrane lipid catabolic process], in Cerebral Cortex (PMID 18193111)
- the compound inhibits the reaction [Chlorpromazine results in increased membrane lipid catabolic process], in Corpus Striatum (PMID 18193111)
- the compound inhibits the reaction [Haloperidol results in increased membrane lipid catabolic process], in Cerebral Cortex (PMID 18193111)
- the compound inhibits the reaction [Haloperidol results in increased membrane lipid catabolic process], in Corpus Striatum (PMID 18193111)

Compound: U 74500A (MeSH C053356)
